histidyl-proline diketopiperazine
Rattus norvegicus, Comparative Toxicogenomics Database, MeSH C015924

Histidyl-proline diketopiperazine affects the localization of protein:
- Nfe2l2 (PMID 18373731)

Histidyl-proline diketopiperazine results in increased activity of protein:
- Nfe2l2 (PMID 18373731)
